RHEA:46476: 4alpha-hydroxymethylzymosterol + 2 Fe(II)-[cytochrome b5] + O2 + 2 H(+) = 4alpha-formylzymosterol + 2 Fe(III)-[cytochrome b5] + 2 H2O

Left side:
- 4alpha-hydroxymethylzymosterol [4α-hydroxymethylzymosterol]: CHEBI:146130; formula C28H46O2, charge 0; SMILES CC(C)=CCC[C@@H](C)[C@H]1CC[C@H]2C3=C(CC[C@]12C)[C@@]1(C)CC[C@H](O)[C@@H](CO)[C@@H]1CC3
- O2 [dioxygen]: CHEBI:15379; formula O2, charge 0; SMILES O=O
- 2 x Fe(II)-[cytochrome b5]: GENERIC:10438; reactive part Fe(2+) (CHEBI:29033)
- 2 x H(+) [hydron]: CHEBI:15378; formula H, charge 1; SMILES [H+]
Right side:
- 4alpha-formylzymosterol [4α-formylzymosterol]: CHEBI:146131; formula C28H44O2, charge 0; SMILES CC(C)=CCC[C@@H](C)[C@H]1CC[C@H]2C3=C(CC[C@]12C)[C@@]1(C)CC[C@H](O)[C@@H](C=O)[C@@H]1CC3
- 2 x Fe(III)-[cytochrome b5]: GENERIC:10439; reactive part Fe(3+) (CHEBI:29034)
- 2 x H2O [water]: CHEBI:15377; formula H2O, charge 0; SMILES O
Reaction SMILES (left to right): [H][C@@]12CC[C@]([H])([C@H](C)CCC=C(C)C)[C@@]1(C)CCC1=C2CC[C@@]2([H])[C@H](CO)[C@@H](O)CC[C@]12C.[Fe+2].[Fe+2].O=O.[H+].[H+]>>[H][C@@]12CC[C@]([H])([C@H](C)CCC=C(C)C)[C@@]1(C)CCC1=C2CC[C@@]2([H])[C@H](C=O)[C@@H](O)CC[C@]12C.[Fe+3].[Fe+3].[H]O[H].[H]O[H]
Status: approved, chemically balanced.

Literature: PMID:23583456, PMID:21285510
